Reaction: an (11E)-Delta(11)-fatty acyl-CoA + 2 an oxidized b-type cytochrome + 2 H2O = 2 a reduced b-type cytochrome + an acyl-CoA + O2
Not balanced or not checked.
Compounds:
- an (11E)-Delta(11)-fatty acyl-CoA (MNXM148882; chebi:84949), C33H51N7O17P3S*, charge -4, SMILES [*]/C=C/CCCCCCCCCC(=O)SCCNC(=O)CCNC(=O)[C@H](O)C(C)(C)COP(=O)([O-])OP(=O)([O-])OC[C@H]1O[C@@H](N2C=NC3=C2N=CN=C3N)[C@H](O)[C@@H]1OP(=O)([O-])[O-]
- an oxidized b-type cytochrome (MNXM726594; metacycM:Cytochromes-B-Oxidized), C34H30FeN4O4*, charge -1, SMILES [*][Fe-]123N4C5=CC6=[N+]1C(=CC1=C(C=C)C(C)=C(C=C7C(C)=C(CCC(=O)[O-])C(=[N+]72)C=C4C(CCC(=O)[O-])=C5C)N13)C(C)=C6C=C
- H2O (WATER; mnx:WATER), H2O, charge 0, SMILES [H]O[H]
- a reduced b-type cytochrome (MNXM726611; metacycM:Cytochromes-B-Reduced), C34H30FeN4O4*, charge -2, SMILES [*][Fe-2]123N4C5=CC6=[N+]1C(=CC1=C(C=C)C(C)=C(C=C7C(C)=C(CCC(=O)[O-])C(=[N+]72)C=C4C(CCC(=O)[O-])=C5C)N13)C(C)=C6C=C
- an acyl-CoA (MNXM729253; metacycM:ACYL-COA), C22H31N7O17P3S*, charge -4, SMILES [*]C(=O)SCCNC(=O)CCNC(=O)[C@H](O)C(C)(C)COP(=O)([O-])OP(=O)([O-])OC[C@H]1O[C@@H](N2C=NC3=C2N=CN=C3N)[C@H](O)[C@@H]1OP(=O)([O-])[O-]
- O2 (MNXM735438; chebi:15379), O2, charge 0, SMILES O=O

The same reaction in each source database:
- MetaCyc: an acyl-CoA + 2 a ferrocytochrome b5 + dioxygen + 2 H+ = an (11E)-enoyl-CoA + 2 a ferricytochrome b5 + 2 H2O

Names: acyl-CoA 11-(E)-desaturase
EC numbers: 1.14.19.24 (acyl-CoA 11-(E)-desaturase)
Source identifiers: MetaCyc RXN-16428
MetaNetX MNXR120078
